# KPNA4
Type: protein
Organism: Homo sapiens
Identifier: O00629
Protein name: Importin subunit alpha-3

Targets:
1. KPNA4 up-regulates NOTCH (protein family) by relocalization. PMID 20454918
2. KPNA4 up-regulates NOTCH1 by relocalization. PMID 20454918